FMN regulon
Bacteroides pectinophilus ATCC 43243, RegPrecise 3

Biological process: Riboflavin biosynthesis
Effector: Flavin mononucleotide
Regulator family: RF00050
Regulog: FMN - Clostridia-3
Regulator type: RNA regulatory element
Size: 1 genes in 1 operons
Method: comparative genomics reconstruction; positions are relative to the first gene's start codon

Regulated operons:
- ribU. Element: GAATGAACGGCAGAT... at -213 (score 64.1). Genes: ribU (BACPEC_00730): Substrate-specific component RibU of riboflavin ECF transporter.
